MNXR131463: (RS)-norcoclaurine 6-O-methyltransferase

Reaction: S-adenosyl-L-homocysteine + (R)-N-norlaudanidine = (S)-S-adenosyl-L-methionine + (R)-Norprotosinomenine
Not balanced or not checked.
EC numbers: 2.1.1.128 ((RS)-norcoclaurine 6-O-methyltransferase)

The same reaction in each source database:
- SABIO-RK 12715: S-Adenosyl-L-methionine + (R)-Norprotosinomenine = S-Adenosyl-L-homocysteine + (R)-N-norlaudanidine
